Relations of Homo sapiens CACNG7 in HumanCyc, through Pathway Commons
These relations were computed from reaction records, so a cited paper may support only one of the underlying steps.

CACNG7 catalyses a step that follows the step catalysed by SLC24A1 [PMID 1309948, 2457808, 2844759, 5961668, 6218823, 8107964 and 56 more]; SLC8A3 [PMID 1309948, 1374913, 2457808, 2844759, 5961668, 6218823 and 54 more].
CACNG7 catalyses a step that precedes the step catalysed by SLC24A1 [PMID 1309948, 2457808, 2844759, 5961668, 6218823, 8107964 and 56 more]; SLC8A3 [PMID 1309948, 1374913, 2457808, 2844759, 5961668, 6218823 and 54 more].
CACNG7 controls transport of the chemical calcium(2+) [PMID 1309948, 2457808, 2844759, 5961668, 6218823, 8107964 and 49 more].